RHEA:63984: 5-hydroxyuridine + ATP = 5-hydroxyuridine 5'-phosphate + ADP + H(+)

Left side:
- 5-hydroxyuridine: CHEBI:149645; formula C9H12N2O7, charge 0; SMILES O=c1[nH]c(=O)n([C@@H]2O[C@H](CO)[C@@H](O)[C@H]2O)cc1O
- ATP [ATP(4−)]: CHEBI:30616; formula C10H12N5O13P3, charge -4; SMILES Nc1ncnc2c1ncn2[C@@H]1O[C@H](COP(=O)([O-])OP(=O)([O-])OP(=O)([O-])[O-])[C@@H](O)[C@H]1O
Right side:
- 5-hydroxyuridine 5'-phosphate [5-hydroxyuridine 5'-monophosphate(2−)]: CHEBI:149646; formula C9H11N2O10P, charge -2; SMILES O=c1[nH]c(=O)n([C@@H]2O[C@H](COP(=O)([O-])[O-])[C@@H](O)[C@H]2O)cc1O
- ADP [ADP(3−)]: CHEBI:456216; formula C10H12N5O10P2, charge -3; SMILES Nc1ncnc2c1ncn2[C@@H]1O[C@H](COP(=O)([O-])OP(=O)([O-])[O-])[C@@H](O)[C@H]1O
- H(+) [hydron]: CHEBI:15378; formula H, charge 1; SMILES [H+]
Reaction SMILES (left to right): O=C1NC(=O)N([C@@H]2O[C@H](CO)[C@@H](O)[C@H]2O)C=C1O.NC1=NC=NC2=C1N=CN2[C@@H]1O[C@H](COP(=O)([O-])OP(=O)([O-])OP(=O)([O-])[O-])[C@@H](O)[C@H]1O>>O=C1NC(=O)N([C@@H]2O[C@H](COP(=O)([O-])[O-])[C@@H](O)[C@H]2O)C=C1O.NC1=NC=NC2=C1N=CN2[C@@H]1O[C@H](COP(=O)([O-])OP(=O)([O-])[O-])[C@@H](O)[C@H]1O.[H+]
Status: approved, chemically balanced.

Literature: PMID:11306702
